Reaction catalysed:
- Ag(+)(in) + ATP + H2O = Ag(+)(out) + ADP + phosphate + H(+)
Rhea reactions: Ag(+)(in) + ATP + H2O = Ag(+)(out) + ADP + phosphate + H(+) (RHEA:14733)

Swiss-Prot proteins (1 in 1 organisms):
- Salmonella typhimurium: silP (Q9ZHC7)

This is EC 7.2.2.15, P-type Ag(+) transporter.
Class: Translocases (EC 7.-.-.-) > Catalysing the translocation of inorganic cations (EC 7.2.-.-) > Linked to the hydrolysis of a nucleoside triphosphate (EC 7.2.2.-)
Comments:
- A P-type ATPase that exports Ag(+) ions from some bacteria, archaea as well as from some animal tissues.
- The proteins also transport Cu(+) ions (cf. EC 7.2.2.8).
- Formerly EC 3.6.3.53.
